microRNA: hsa-miR-940
Species: Homo sapiens
Database: DIANA-TarBase

Experimentally supported targets (98):
ABCF1, ABL2, ADGRD1, AFDN, AHCTF1, AHNAK, ARHGAP23, ARHGDIA, ARID1A, ATL3, ATN1, ATP2A2, AVL9, BAG6, BDKRB2, BEX3, BSG, CAD, CALM3, CAMK2N1, CAMTA2, CDC42EP1, CEBPB, CEMIP, CLDN12,
COG8, COLGALT1, CPLANE1, DDAH1, EIF5A, EMP1, EXOC7, EXOSC10, FAM91A1, FAT1, FLNA, GAPDH, H6PD, HS2ST1, HS3ST3B1, HYOU1, IQCJ-SCHIP1, IQGAP1, KCNG1, KHSRP, KIF18B, KLC1, LANCL2, LSS, MGAT4B,
MIDN, MKNK2, MMP2, MRPS2, MSN, N4BP3, NAE1, NAP1L1, NAV2, NCOA3, NF1, NFE2L1, NUFIP2, NUP153, ODC1, PALM2AKAP2, PANK3, PEAK1, PLEC, PPP3CA, PTGES, PTMS, PXN, RP11-20I23.1, SCYL1,
SERPINA1, SERPINB2, SERPINE2, SERPINH1, SHISA5, SIK2, SLC25A6, SLC35F5, SMOX, SPON1, SPRY4, STAT3, SYNRG, TET3, THRAP3, TNFAIP3, TP53, TTLL4, TUBB2A, UBA6, VASP, VCL, XBP1
